Organism: Homo sapiens

Regulation collected from pathway and interaction resources:
- MAPK14 (Mitogen-activated protein kinase 14) inhibits [this gene product] [PhosphoSite, SIGNOR; PMID 33605979]
- Signalling regulators without a cited paper, each acts on [this gene product]: MAPK11 [PhosphoSite]
- AR (Androgen receptor) regulates transcription of [this gene product] [HTRIdb; PMID 20610535]
- YY1 (Transcriptional repressor protein YY1) represses transcription of [this gene product] [ARACNe-GTEx, ORegAnno, DoRothEA confidence A; PMID 22951020]
- Phosphorylation at Ser51 by MAPK14 [PhosphoSite, SIGNOR; PMID 33605979]; MAPK11 [PhosphoSite]
- Binding partners, no direction known: ACE2 [HINT, IntAct; PMID 34835087, 35022217, 888800000366, 33436498]; VPS35 [BioGRID, HINT; PMID 27649450, 24980502, 35271311]

Intercellular roles and location: intracellular

Target: SNX27
Identifier: Q96L92
Protein name: Sorting nexin-27